GCDH (Homo sapiens): relations recorded in Comparative Toxicogenomics Database
Pathway Commons computed the links between genes from records about chemicals. Many just mean that two genes share a chemical or a treatment in the cited papers.

GCDH has its expression controlled by PPARA [PMID 19710929].
GCDH is affected by 4,4'-sulfonyldiphenol [PMID 34186270]; Arsenic [PMID 25304211]; Bisphenol B [PMID 34186270]; Copper [PMID 20971185]; Gold [PMID 28433809]; O-methyleugenol [PMID 32234424]; acrylamide [PMID 32763439]; aflatoxin B1 [PMID 19770486, 20106945, 22100608]; aristolochic acid A [PMID 33212167]; atrazine [PMID 22378314]; benzo[a]pyrene [PMID 20106945, 27901495, 32234424]; bisphenol A [PMID 15223131, 25181051, 26794494, 34186270]; bisphenol F [PMID 34186270]; cisplatin [PMID 27392435]; cobalt dichloride [PMID 19320972, 19376846]; copper(II) sulfate [PMID 19549813]; cyclosporin A [PMID 20106945, 22147139, 25562108]; paracetamol [PMID 25704631, 33387578]; perfluorononanoic acid [PMID 32588087]; perfluorooctanoic acid [PMID 26879310]; phenobarbital [PMID 35881160]; pirinixic acid [PMID 19710929]; poly(ethylene imine) [PMID 28433809]; sodium arsenite [PMID 28589171]; thapsigargin [PMID 22378314].
GCDH is affected by trichostatin A [PMID 28542535]; tunicamycin [PMID 22378314]; valproic acid [PMID 23179753, 28001369, 29154799].